A human signalling or metabolic network element (an asterisk marks a variant)

Definition:
C -| TICAM1

Steps:
(1) C inhibits TICAM1.

Perturbants:
* K23129 (C)  C; HBV capsid protein

Genes:
* TICAM1; toll like receptor adaptor molecule 1 (GeneID 148022)

This network is HBV HBe to TLR4-IRF3/7 signaling pathway.
KEGG network element N00555, Homo sapiens
Type: Pathogen

Network maps:
* Hepatocellular carcinoma (nt06263)
* Hepatitis B virus (HBV) (nt06162)

Pathways:
* Hepatitis B (hsa05161)

Diseases:
* Hepatocellular carcinoma (H00048)

References:
* Dandri M and Locarnini S. New insight in the pathobiology of hepatitis B virus infection. Gut 61 Suppl 1:i6-17 (2012) doi:10.1136/gutjnl-2012-302056
* Lang T et al. The hepatitis B e antigen (HBeAg) targets and suppresses activation of the toll-like receptor signaling pathway. J Hepatol 55:762-9 (2011) doi:10.1016/j.jhep.2010.12.042
